Organism: Shewanella amazonensis (strain ATCC BAA-1098 / SB2B)

Member: 3-hydroxydecanoyl-[acyl-carrier-protein] dehydratase, gene fabA (Sama_1605), UniProt A1S606, EC 4.2.1.59, 5.3.3.14
  a (3R)-hydroxyacyl-[ACP] = a (2E)-enoyl-[ACP] + H2O [RHEA:13097]
  (3R)-hydroxydecanoyl-[ACP] = (2E)-decenoyl-[ACP] + H2O [RHEA:41860]
  (2E)-decenoyl-[ACP] = (3Z)-decenoyl-[ACP] [RHEA:23568]
  Location: Cytoplasm
  Function: Necessary for the introduction of cis unsaturation into fatty acids. Catalyzes the dehydration of (3R)-3-hydroxydecanoyl-ACP to E-(2)-decenoyl-ACP and then its isomerization to Z-(3)-decenoyl-ACP. Can catalyze the dehydratase reaction for beta-hydroxyacyl-ACPs with saturated chain lengths up to 16:0, being most active on intermediate chain length.
  Evidence for the pathway: by sequence model
Member: Enoyl-[acyl-carrier-protein] reductase [NADH], gene fabV (Sama_1230), UniProt A1S4Y1, EC 1.3.1.9
  a 2,3-saturated acyl-[ACP] + NAD(+) = a (2E)-enoyl-[ACP] + NADH + H(+) [RHEA:10240]
  Evidence for the pathway: by sequence model

Pathway: fatty acid biosynthesis (lipid metabolism) in Shewanella amazonensis (strain ATCC BAA-1098 / SB2B).
